IMP biosynthesis via de novo pathway in Nitrosomonas europaea (strain ATCC 19718 / CIP 103999 / KCTC 2705 / NBRC 14298)

Class: Purine metabolism

Sub-pathway: 5-amino-1-(5-phospho-D-ribosyl)imidazole from N(2)-formyl-N(1)-(5-phospho-D-ribosyl)glycinamide
Step 2 of 2: Phosphoribosylformylglycinamidine cyclo-ligase, gene purM (NE0088), UniProt Q82Y02, EC 6.3.3.1
  2-formamido-N(1)-(5-O-phospho-beta-D-ribosyl)acetamidine + ATP = 5-amino-1-(5-phospho-beta-D-ribosyl)imidazole + ADP + phosphate + H(+) [RHEA:23032]
  Location: Cytoplasm
  Evidence for the pathway: by sequence model

Sub-pathway: 5-amino-1-(5-phospho-D-ribosyl)imidazole-4-carboxamide from 5-amino-1-(5-phospho-D-ribosyl)imidazole-4-carboxylate
Step 1 of 2: Phosphoribosylaminoimidazole-succinocarboxamide synthase, gene purC (NE0866), UniProt Q82W32, EC 6.3.2.6
  5-amino-1-(5-phospho-D-ribosyl)imidazole-4-carboxylate + L-aspartate + ATP = (2S)-2-[5-amino-1-(5-phospho-beta-D-ribosyl)imidazole-4-carboxamido]succinate + ADP + phosphate + 2 H(+) [RHEA:22628]
  Evidence for the pathway: by sequence model
